C1b-C2b:*-*:C2b+C2b-C1y+C2b; C1b-C2b:*-*:C2b+C2b-C2b+C2b; C2b-C1y:*-O2x:C1b+C2b-C1b+C1y; C2b-C1y:*-O2x:C1b+C2b-C2b+C1y
KEGG reaction class RC02139 (atom-type changes at the reaction centre, the different atoms and the matched atoms)

## Substrate-product pairs
* Arachidonate / Leukotriene A4

## Reactions
* Arachidonate + Oxygen <=> Leukotriene A4 + H2O (R08527)

## Orthologs
* arachidonate 5-lipoxygenase [EC:1.13.11.34] (K00461)
